A lipid-related gene of Macaca mulatta (LIPID MAPS Proteome Database).

EC Number: 2.3.1.225
Catalytic Activity: Palmitoyl-CoA + [protein]-L-cysteine = [protein]-S-palmitoyl-L-cysteine + CoA.
Similarity: Belongs to the DHHC palmitoyltransferase family.
Similarity: Contains 1 DHHC-type zinc finger.
Similarity: Contains 5 ANK repeats.
Similarity: Contains DHHC-type zinc finger.
GO function: protein-cysteine S-palmitoyltransferase activity (IEA); zinc ion binding (IEA)
GO component: integral component of membrane (IEA)
Domains: Ankyrin repeat; Ankyrin repeat-containing domain; Zinc finger, DHHC-type, palmitoyltransferase

The entry described above is ZDHHC17, zinc finger, DHHC-type containing 17 (Macaca mulatta).